TULP3: pathway-derived functional interactions
Reactome functional interaction network. Organism: Homo sapiens.

- TULP3 is functionally linked, without direction, to [same complex, shared input] GPR161, IFT122, IFT140, TTC21B, WDR19, WDR35.
- TULP3 is functionally linked, without direction, to [same reaction] GNAS.